ARX1 (SGD:S000002508)
Organism: Saccharomyces cerevisiae S288C
Type: Gene Ontology causal activity model

Annotated activities:
- ARX1 has no recorded molecular function [GO_REF:0000015]
- ARX1 acts in ribosomal large subunit export from nucleus [PMID 18077551]
Other statements:
- ARX1 (located in cytoplasm) [PMID 12374754]
- ARX1 (located in nucleolus) [PMID 16648468]
- ARX1 (located in nucleoplasm) [PMID 16648468]
- ARX1 (located in nucleus) [PMID 16648468]
- ARX1 (part of preribosome, large subunit precursor) [PMID 16648468]